Equation: protochlorophyllide a + 2 oxidized [2Fe-2S]-[ferredoxin] = 3,8-divinyl protochlorophyllide a + 2 reduced [2Fe-2S]-[ferredoxin] + 2 H(+)
Left side:
- protochlorophyllide a [protochlorophyllide(2−)]: CHEBI:83350; formula C35H30MgN4O5, charge -2; SMILES C=Cc1c(C)c2n3c1=CC1=[N+]4C(=Cc5c(C)c6c7n5[Mg-2]34[N+]3=C(C=2)C(C)=C(CCC(=O)[O-])C3=C7[C-](C(=O)OC)C6=O)C(CC)=C1C
- 2 x oxidized [2Fe-2S]-[ferredoxin]: GENERIC:10000; reactive part [2Fe-2S](2+) (CHEBI:33737)
Right side:
- 3,8-divinyl protochlorophyllide a [2,4-divinyl protochlorophyllide a(2−)]: CHEBI:58632; formula C35H28MgN4O5, charge -2; SMILES C=CC1=C(C)C2=[N+]3C1=Cc1c(C)c4c5n1[Mg-2]31n3c(c(C)c(C=C)c3=C2)=CC2=[N+]1C(=C5[C-](C(=O)OC)C4=O)C(CCC(=O)[O-])=C2C
- 2 x reduced [2Fe-2S]-[ferredoxin]: GENERIC:10001; reactive part [2Fe-2S](1+) (CHEBI:33738)
- 2 x H(+) [hydron]: CHEBI:15378; formula H, charge 1; SMILES [H+]
Reaction SMILES (left to right): C=CC1=C(C)/C2=C/C3=[N+]4C(=C5C6=C(C(=O)[C-]5C(=O)OC)/C(C)=C5/C=C7/C(CC)=C(C)C8=[N+]7[Mg-2]4(N65)N2/C1=C\8)C(CCC(=O)[O-])=C3C.S1[Fe+]S[Fe+]1.S1[Fe+]S[Fe+]1>>C=CC1=C(C)/C2=C/C3=[N+]4C(=C5C6=C(C(=O)[C-]5C(=O)OC)/C(C)=C5/C=C7/C(C=C)=C(C)C8=[N+]7[Mg-2]4(N65)N2/C1=C\8)C(CCC(=O)[O-])=C3C.S1[Fe]S[Fe+]1.S1[Fe]S[Fe+]1.[H+].[H+]
Status: approved, chemically balanced.

Literature: PMID:17148453, PMID:24399236, PMID:24151992

Enzyme classification: EC 1.3.7.13, 3,8-divinyl protochlorophyllide a 8-vinyl-reductase (ferredoxin)
Cross-references: MetaCyc RXN-17486; KEGG R11519
Rhea entry RHEA:48896.
